Physiome JSim model: Comp4ICG_0

MODEL NUMBER: 0103 MODEL NAME: Comp4ICG SHORT DESCRIPTION: Four-compartment whole body model with recirculation: repeated injections and first order hepatic clearance of Indocyanine Green dye. END FIGURE: __________________ |V1 C1(t) |Flow1 Cin->--(+)----->| |----->+ ^ | Heart and Lung | | | -----------------| | | __________________ V | Flow2 |V2 C2(t)|| | |<------| Kidney, Cor. |<-----| | |----------------| | | | | __________________ V | Flow3 |V3 C3(t)|| | |<------| G3 Liver |<-----| | |----------------| | | | | __________________ V | Flow4 |V4 C4(t)|| | +<------| Muscle |<-----+ |----------------|
DETAILED DESCRIPTION: This is a whole body model composed of a central blood volume from which flows the whole cardiac output. The C.O. is distributed into three organs labelled "kidney" for kidney and heart,"liver", for liver and intestines, and "muscle" for the rest of the body. The four compartment model has recirculation. The input function to compartment 1 (Heart and Lung) is the sum of the recirculated indicator plus a series of injection pulses into V1, Qinjrate, each injection at x mg/min for a short duration. Each injection, Cin#, is defined at run time using a separate function generator. Clearance of the injected dye, indocyanine green, is really hepatic extraction via a saturable transporter followed by ATP-dependent excretion into the bile, but is represented here by a passive first order loss, G3; This is adequate kinetically only at low concentrations of ICG, where the transporter is mainly uncomplexed.
SHORTCOMINGS/GENERAL COMMENTS: - Specific inadequacies or next level steps
KEY WORDS: compartment, compartmental, flow and exchange, mixing chamber, Data, permeability, PS/F, washout, organ, multi-organ, Comp2x2Recirc, Monte Carlo
REFERENCES: Edwards AWT, Bassingthwaighte JB, Sutterer WF, and Wood EH. Blood level of indocyanine green in the dog during multiple dye curves and its effect on instrumental calibration. Proc S M Mayo Clin 35: 747-751, 1960.
Edwards AWT, Isaacson J, Sutterer WF, Bassingthwaighte JB, and Wood EH. Indocyanine green densitometry in flowing blood compensated for background dye. J Appl Physiol 18: 1294-1304, 1963.
REVISION HISTORY: Author : BEJ 06jan11 Revised by JBB 17jan11 to modify code re flow and volume fractionation to combine fgens to speed computation Revised by BEJ 27feb12: Add Monte carlo analysis to notes and param set.


Rules and equations
- Qinjrate = Dose * Cinsum
- V1 = Vfr1 * Vtot
- Flow2 = Fr2 * Flow1
- V2 = Vfr2 * Vtot
- Crecirc = (C2 * Flow2 + C3 * Flow3 * 0.001 + C4 * Flow4) / Flow1
- Flow3 = Fr3 * Flow1 * 1000
- Qtot = V1 * C1 + V2 * C2 + V3 * C3 + V4 * C4
- Cinsum = Cin1 + Cin2 + Cin3 + Cin4 + Cin5 + Cin6 + Cin7 + Cin8 + Cin9 + Cin10 + Cin11 + Cin12 + Cin13 + Cin14 + Cin15 + Cin16 + Cin17 + Cin18 + Cin19 + Cin20 + Cin21 + Cin22
- V3 = Vfr3 * Vtot
- d(C1)/dt = (Flow1 * (Crecirc - C1) + Qinjrate) / V1
- Flow4 = (1 - Fr2 - Fr3) * Flow1
- d(C2)/dt = Flow2 * (C1 - C2) / V2
- Vfr4 = 1 - Vfr1 - Vfr2 - Vfr3
- V4 = Vfr4 * Vtot
- d(C3)/dt = (Flow3 * (C1 - C3) / V3 - G3 * C3 / V3) * 0.001
- d(C4)/dt = Flow4 * (C1 - C4) / V4

Parameters
C30 = 0 mg/L; Fr3 = 0.33; Fr2 = 0.33; Cin22 1/min; Cin21 1/min; Cin20 1/min; G3 = 0 ml/min; C20 = 0 mg/L; Vtot = 2 litre; Cin19 1/min; Cin18 1/min; Cin17 1/min
Cin16 1/min; Dose = 2.5 mg; Cin15 1/min; Cin14 1/min; Area mg; Cin13 1/min; Cin12 1/min; Cin11 1/min; Cin10 1/min; C4 mg/L; C3 mg/L; C2 mg/L
C1 mg/L; C10 = 0 mg/L; Vfr3 = 0.25; Vfr2 = 0.25; C40 = 0 mg/L; Vfr1 = 0.25; Cin9 1/min; Cin8 1/min; Cin7 1/min; Cin6 1/min; Cin5 1/min; Cin4 1/min
Cin3 1/min; Cin2 1/min; Cin1 1/min; Flow1 = 2 L/min

Initial assignments
- C1 = C10
- C2 = C20
- C3 = C30
- C4 = C40